# Rdh1, retinol dehydrogenase 1 (all trans) (Mus musculus)

Lipid-related gene in the LIPID MAPS Proteome Database (LMP002543). Gene ID 107605. UniProt Q8CGV4.

Synonyms: -
Map Location: 10 D3 10 75.21 cM
Similarity: Belongs to the short-chain dehydrogenases/reductases (SDR) family.
GO function: retinol dehydrogenase activity (IDA); steroid dehydrogenase activity (IDA)
GO process: oxidation-reduction process (IDA); retinoid metabolic process (IDA); steroid metabolic process (IDA)
Domains: Glucose/ribitol dehydrogenase; NAD(P)-binding domain; Short-chain dehydrogenase/reductase SDR; Short-chain dehydrogenase/reductase, conserved site